Pathway figure: Disseminated Prostate Cancer Cells Can Instruct Hematopoietic Stem and Progenitor Cells to Regulate Bone Phenotype
Paper: Disseminated Prostate Cancer Cells Can Instruct Hematopoietic Stem and Progenitor Cells to Regulate Bone Phenotype. Jeena Joseph, et al. Mol Cancer Res. ;10(3):282-292. PMC3307952, F7
Automatic matches of the figure's words to Mus musculus gene names (unchecked): hpc, Bmp2, Msc

Caption: At early stage of dissemination process, osteoblastic PCa activate BMP production by HPCs that induce osteoblastic differentiation from mixed bone marrow stromal cells. At the same time, osteolytic PCa activate HSCs to direct the differentiation of osteoclasts through IL-6 pathway. Although further study to exclude the paracrine effects or the effects from DTCs will be needed, the activation of HSCs/HPCs by PCa may be a molecular mechanism for the PCa bone phenotype.
